N4BP2 (NEDD4 binding protein 2)
Signalling relations curated in SPIKE. Organism: Homo sapiens.

Interacts with: TOLLIP (Y2H) [PMID 20936779]